Organism: Homo sapiens

Regulation collected from pathway and interaction resources:
Signalling regulators without a cited paper, each activates [this complex]: JAK1+TYK2 [KEGG-MEDICUS]

Intercellular roles and location: intracellular

Target: STAT1+STAT2
Identifier: complex of P42224_P52630